Subunit: CKAP5
Organism: Homo sapiens

Complexes listed under this subunit:
CKAP5 x2 [PDB; PDB:4qmi]
CKAP5, TACC3 [KEGG-MEDICUS]
HT_DM_Cluster218: TACC1, TACC2, CKAP5, TACC3 [Compleat; PMID 22036573]